ALTERATION OF AKT ACTIVITY INCREASES CHEMOTHERAPEUTIC DRUG AND HORMONAL RESISTANCE IN BREAST CANCER YET CONFERS AN ACHILLES HEEL BY SENSITIZATION TO TARGETED THERAPY
ALTERATION OF AKT ACTIVITY INCREASES CHEMOTHERAPEUTIC DRUG AND HORMONAL RESISTANCE IN BREAST CANCER YET CONFERS AN ACHILLES HEEL BY SENSITIZATION TO TARGETED THERAPY. James A. McCubrey, et al. Adv Enzyme Regul. ;48:113-135. PMC2583357, Figure 3

Amplification of HER2 is observed in 25 to 30% of breast cancer patients which can result in activation of both the PI3K/PTEN/Akt/mTOR and Raf/MEK/ERK cascades. Ras is mutated in approximately 35% of human cancers. B-Raf and Raf-1 are also mutated in certain human cancers. The PI3K/PTEN/Akt/mTOR pathway is also activated in breast cancer due to mutations at PI3K, PTEN and Akt as well as mutations at upstream receptors. Abnormal Akt activation is associated with a poorer prognosis for breast cancer and resistance to chemo-hormonal therapy.

Text mining of the figure suggests these Homo sapiens genes: PTEN, CS, TSC1
